5'-nucleotidase (NT5E, 6q14-q21, UniProt P21589); also called 5'-NT, Ecto-5'-nucleotidase

Organism: Saccharomyces cerevisiae S288C
EC: 3.1.3.35, 3.1.3.5, 3.1.3.89, 3.1.3.91, 3.1.3.99
General function: response to aluminum ion
Specific function: Hydrolyzes extracellular nucleotides into membrane permeable nucleosides. Exhibits AMP-, NAD-, and NMN-nucleosidase activities.

Pathways:
Glycolysis I (PW002386)

Gene Ontology:
Function: cell surface; extracellular exosome; synaptic membrane; 5'-nucleotidase activity; ferrous iron binding; adenosine biosynthetic process; AMP catabolic process; brain development; DNA metabolic process; leukocyte cell-cell adhesion; negative regulation of inflammatory response; nucleotide binding; positive regulation of lipid biosynthetic process; purine nucleotide biosynthetic process; cytoplasm; purine nucleotide catabolic process; anchored component of membrane; pyrimidine nucleoside catabolic process; plasma membrane; response to aluminum ion; membrane